One subsystem of Published model iRS605_fixed, a genome-scale metabolic model of an organism that the file does not name: 2 reactions.
The model file names no subsystems; reactions are grouped by the subsystem or pathway that their identifiers have in BiGG, VMH, KEGG or MetaCyc, so a group may be only a fragment of its pathway.

- 2 Reduced glutathione + Hydrogen peroxide ⇌ Oxidized glutathione + 2 H2O in the cytosol. glutathione peridoxase, no gene assigned.
- 2 Reduced glutathione + NADP+ ⇌ Oxidized glutathione + H+ + NADPH in the cytosol. glutathione-disulfide reductase, no gene assigned.

Subsystem: Glutathione metabolism